A compound

## Properties
* Formula: C10H18O3
* Exact mass: 186.1256
* Mol weight: 186.25

## Reactions
* (4S,7R)-4-Isopropenyl-7-methyl-2-oxo-oxepanone + H2O <=> this compound (R06392, EC 3.1.1.83)
* this compound <=> (3S)-3-Isopropenyl-6-oxoheptanoate (R06395)

## Pathways
* Limonene and pinene degradation (map00903)
* Microbial metabolism in diverse environments (map01120)

Name of this compound: (3S)-6-Hydroxy-3-isopropenyl-heptanoate
KEGG compound C11417
Also called: 6-Hydroxy-3-isopropenylheptanoate

## Cross-references
* PubChem: 13591
* ChEBI: 214
* NIKKAJI: J2.774.366H
